L-kynurenine degradation in Myxococcus xanthus (strain DK1622)

Class: Amino-acid degradation

Sub-pathway: L-alanine and anthranilate from L-kynurenine
Step 1 of 1: Kynureninase, gene kynU (MXAN_0917), UniProt Q1DDU5, EC 3.7.1.3
  L-kynurenine + H2O = anthranilate + L-alanine + H(+) [RHEA:16813]
  3-hydroxy-L-kynurenine + H2O = 3-hydroxyanthranilate + L-alanine + H(+) [RHEA:25143]
  Cofactors: pyridoxal 5'-phosphate
  Evidence for the pathway: by sequence model
